Organism: Homo sapiens
EC: 2.3.1.225, 2.3.1.-
Specific function: Palmitoyltransferase specific for GAP43 and DLG4/PSD95 (By similarity).

Reactions:
Palmityl-CoA +protein-cysteine = S-palmitoyl protein+ Coenzyme A + protein-cysteine = S-palmitoyl protein (experimental data)

Associated metabolites:
Palmityl-CoA; Coenzyme A

Gene Ontology:
Biological process: establishment of protein localization; protein palmitoylation; synaptic vesicle maturation
Cellular component: integral to membrane
Molecular function: metal ion binding; zinc ion binding; palmitoyltransferase activity

Protein: Palmitoyltransferase ZDHHC15 (gene ZDHHC15, UniProt Q96MV8, HMDBP12015, locus Xq13.3); also called Zinc finger DHHC domain-containing protein 15, DHHC-15